# Prostaglandin D2
Organism: Homo sapiens

Receptors in cell-cell communication lists:
- PTGDR (Prostaglandin D2 receptor): listed by MEBOCOST, MetaLinksDB; metabolite receptor; metabolite activation; metabolite binding; score 967; PMID 34389612
- PTGDR2 (Prostaglandin D2 receptor 2): listed by MEBOCOST, MetaLinksDB; metabolite receptor; metabolite activation; metabolite binding; score 980; PMID 29604141
- PTGER1 (Prostaglandin E2 receptor EP1 subtype): listed by MEBOCOST, MetaLinksDB; metabolite receptor; metabolite activation
- PTGER2 (Prostaglandin E2 receptor EP2 subtype): listed by MEBOCOST, MetaLinksDB; metabolite receptor; metabolite activation
- PTGER4 (Prostaglandin E2 receptor EP4 subtype): listed by MEBOCOST, MetaLinksDB; metabolite receptor; metabolite activation
- PTGFR (Prostaglandin F2-alpha receptor): listed by MEBOCOST, MetaLinksDB; metabolite receptor; metabolite activation
- ADRA2A (Alpha-2A adrenergic receptor): listed by MetaLinksDB; metabolite activation
- ADRA2C (Alpha-2C adrenergic receptor): listed by MetaLinksDB; metabolite activation
- CXCR1 (C-X-C chemokine receptor type 1): listed by MetaLinksDB; metabolite activation